Reaction: Succinyl-CoA + 3-Oxoadipate <-> Succinate + 3-Oxoadipyl-CoA (SABIO-RK)

Pseudomonas sp.: 3-oxoadipate CoA-transferase (EC 2.8.3.6), catI (Q8VPF3), catJ (Q8VPF2), catI (Q8VPF3). Source: Degradation of aromatics and chloroaromatics by Pseudomonas sp. strain B13: purification and characterization of 3-oxoadipate:succinyl-coenzyme A (CoA) transferase and 3-oxoadipyl-CoA thiolase (PMID 11741862).
  3-Oxoadipate + Succinyl-CoA => Succinate + 3-Oxoadipyl-CoA; pH 8; concentration(Succinyl-CoA) 0 to 0.00015 M, Km(3-Oxoadipate) 0.0004 M, kcat 23.83 s^-1, Km(Succinyl-CoA) 0.0002 M, concentration(3-Oxoadipate) 0 to 0.0035 M